Organism: Homo sapiens

Regulation collected from pathway and interaction resources:
FBXW2 (F-box/WD repeat-containing protein 2) inhibits [this gene product] [BioGRID, HINT, InnateDB, IntAct, SIGNOR; PMID 15640526, 23651062]
GSK3B (Glycogen synthase kinase-3 beta) inhibits [this gene product] [PhosphoSite, REACH, RLIMS-P, SIGNOR, Sparser, iPTMnet; PMID 19416964, 20855292]
PRKACA (cAMP-dependent protein kinase catalytic subunit alpha) acts on [this gene product] [PhosphoSite; PMID 20855292, 26503785]
CAMK1 (Calcium/calmodulin-dependent protein kinase type 1) activates [this gene product] [PhosphoSite, SIGNOR, iPTMnet; PMID 21791615]
CREBBP (Histone lysine acetyltransferase CREBBP) acts on [this gene product] [HPRD, iPTMnet; PMID 16166624]
CUL1+FBXW2+SKP1 complex inhibits [this gene product] [SIGNOR; PMID 15640526]
DUSP23 (Dual specificity protein phosphatase 23) activates [this gene product] [SIGNOR; PMID 20855292]
SENP1 (Sentrin-specific protease 1) activates [this gene product] [SIGNOR; PMID 21791615]
AR (Androgen receptor) regulates transcription of [this gene product] [HTRIdb; PMID 20610535]
CREB1 (Cyclic AMP-responsive element-binding protein 1) induces transcription of [this gene product] [ExTRI, NTNU.Curated; PMID 18495750]
HDAC3 (Histone deacetylase 3) induces transcription of [this gene product] [TRRUST; PMID 16528103]
HDAC5 (Histone deacetylase 5) represses transcription of [this gene product] [GOA; PMID 23867755]
JUND (Transcription factor JunD) induces transcription of [this gene product] [ExTRI, NTNU.Curated; PMID 22174410]
KCNIP3 (Calsenilin) represses transcription of [this gene product] [ExTRI, TRRUST, DoRothEA confidence D; PMID 23300953]
NFE2 (Transcription factor NF-E2 45 kDa subunit) induces transcription of [this gene product] [ExTRI, NTNU.Curated; PMID 22174410]
POU2F1 (POU domain, class 2, transcription factor 1) induces transcription of [this gene product] [RegNetwork, TRED, TRRUST, DoRothEA confidence A; PMID 11071865]
hsa-miR-19b-3p targets the mRNA of [this gene product] [miRTarBase; PMID 23438603]
Phosphorylation at Ser47 by CAMK1 [PhosphoSite, SIGNOR; PMID 21791615]
Phosphorylation at Thr174 by CAMK1 [PhosphoSite]
Phosphorylation at Ser177 by CAMK1 [PhosphoSite]
Phosphorylation at Ser178 by CAMK1 [PhosphoSite]
Phosphorylation at Ser269 by CAMK1 [PhosphoSite]; PRKACA [PhosphoSite]
Phosphorylation at Ser275 by PRKACA [PhosphoSite]
Dephosphorylation at Ser322 by DUSP23 [SIGNOR; PMID 20855292]
Phosphorylation at Ser322 by GSK3B [PhosphoSite, REACH, RLIMS-P, SIGNOR, Sparser; PMID 19416964, 20855292]
Binding partners, no direction known: HIF1AN [KEGG]; PTH [KEGG]

Intercellular roles and location: intracellular

Target: GCM1
Identifier: Q9NP62
Protein name: Chorion-specific transcription factor GCMa